# (S)-3HPG
Type: synthetic organic

Targets:
1. mGlu1 receptor [Grm1] (agonist, partial agonist; pIC50 4.9; rat; PMID 11080213)
2. mGlu5 receptor [Grm5] (agonist, partial agonist; pIC50 5.0; rat; PMID 11080213)